EPOP (Homo sapiens): relations recorded in Comparative Toxicogenomics Database
Gene-to-gene relations here were derived automatically, often by joining two papers through a shared chemical. They need not mean that one gene acts on the other.

EPOP has its expression controlled by NOG [PMID 27188386].
EPOP is affected by 17beta-estradiol [PMID 31614463]; S-(1,2-dichlorovinyl)-L-cysteine [PMID 35811015]; all-trans-retinoic acid [PMID 21934132]; benzo[a]pyrene [PMID 27901495]; beta-naphthoflavone [PMID 32858204]; bisphenol A [PMID 30903817]; carbamazepine [PMID 25979313]; cisplatin [PMID 27392435]; cyclosporin A [PMID 25562108]; dorsomorphin [PMID 27188386]; ethanol [PMID 28986285]; ethyl methanesulfonate [PMID 23649840]; formaldehyde [PMID 23649840]; iron dichloride [PMID 35984750]; leflunomide [PMID 28988120]; lipopolysaccharide [PMID 35811015]; malathion [PMID 37047231]; methyl methanesulfonate [PMID 23649840]; nickel atom [PMID 24768652, 25583101]; protein kinase inhibitor [PMID 28003376]; sodium arsenite [PMID 34032870]; thimerosal [PMID 27188386]; trichostatin A [PMID 24935251, 26272509, 27188386]; valproic acid [PMID 23179753, 24383497, 25979313, 26272509, 27188386, 29154799].